revefenacin
Homo sapiens, Comparative Toxicogenomics Database, MeSH C583570

Interactions in context:
- revefenacin binds to and results in decreased activity of CHRM3 protein (PMID 29736245)

Effects on cell and tissue processes:
- revefenacin results in decreased G protein-coupled acetylcholine receptor activity (PMID 33821890)
- revefenacin affects G protein-coupled acetylcholine receptor signaling pathway, in Bronchi (PMID 29736245)
